Pathway figure: The Wnt/Beta-catenin signaling pathway that responds to Norrin interaction with Frizzled4
Paper: Wnt Signaling in Angiogenesis. Nancy L. Parmalee, et al. Curr Drug Targets. ;9(7):558-564. PMC4052372, Fig. 1
Candidate Homo sapiens genes, from OCR of the figure and alias matching: FZD10, FZD2, CDH15, CDH18, CDH10, CDH9, CDH12, FZD5, CDH20, CDH13, CDH11, CDH1, FZD1, CDH6, FZD7, CDH16, CDH17, CDH7, FZD3, AXIN1, AXIN2, CDH22, FZD4, CDH19, CDH24, CDH4, CDH5, CDH2, CDH3, APC, CTNNB1, CDH8, FZD6, NDP, FZD8, GSK3B, FZD9, GSK3A

Caption: Schematic of the Wnt/β-catenin signaling pathway that responds to Norrin interaction with Frizzled4.
